EC 3.6.1.1: inorganic diphosphatase (BRENDA) (part 15 of 17)
Reaction: diphosphate + H2O = 2 phosphate

Thermal stability:
- residue Cys116 is involved in thermostability; Helicobacter pylori [Lee 2007]
- stable above 0.05 mM in Tris-HCl, Mg(CH3COO)2, 0.5 mM DTT, 2 h; Sus scrofa [Hachimori 1983]
- structural basis for the high thermostability; Pyrococcus horikoshii [Liu 2004b]
- 100 °C (10 min, no loss of activity); Sulfolobus acidocaldarius [Wakagi 1992]
- 100 °C (half-life: 4 h, the enzyme retains 19.61% of the original activity after incubation at 100°C for 12 h); Pyrococcus horikoshii [Lu 2014]
- 100 °C (melting temperature above 100°C, prensence of Mn2+); Sulfolobus acidocaldarius [Hansen 1999]
- 105 °C (half-life about 50 min, recombinant enzyme); Pyrococcus horikoshii [Jeon 2005]
- 20 °C (purified enzyme, quite stable); Hypophthalmichthys nobilis [Gao 2008]
- 20 °C (stable above 0.05 mM in Tris-HCl, Mg(CH3COO)2, 0.5 mM DTT, 2 h); Sus scrofa [Hachimori 1983]
- 25 °C (stable to freezing, 0°C and thawing 25°); Sorghum bicolor [Krishnan 1988]
- 25 °C (the enzyme remains active for 7 days); Pyrococcus horikoshii [Lu 2014]
- 30 °C (60 min, purified enzyme, 54% remaining activity); Hypophthalmichthys nobilis [Gao 2008]
- 35 °C (denaturation decreases with dithiothreitol); Oryctolagus cuniculus [Morita 1978]
- 37 °C (15 min, the mutant enzyme loses 70% activity in absence of Mg2+, half-life is 4.2 min); Helicobacter pylori [Lee 2007]
- 40 °C (30 min, purified enzyme, 61% remaining activity); Hypophthalmichthys nobilis [Gao 2008]
- 50 °C (hardly any loss of activity for 10 min); Amaranthus blitum [Mukherjee 1982]
- 50 °C (inactivation above); Hypophthalmichthys nobilis [Gao 2008]
- 60 °C (50% loss of activity after 30 min); Aspergillus oryzae [Gold 1973]
- 60 °C (purified enzyme, 70-80% remaining activity); Gossypium hirsutum [Beknazarov 2007]
- 60 °C (rapid inactivation); Rhodopseudomonas palustris, Amaranthus blitum [Schwarm 1986, Mukherjee 1982]
- 65 °C (no loss of activity within 2 h); Geobacillus stearothermophilus [Hachimori 1975]
- 65 °C (purified recombinant enzyme, pH 8.5, half-life is 2 h); Haloferax volcanii [McMillan 2016]
- 70 °C (15 min, 40% loss of activity); Enterococcus faecium [Starr 1972]
- 70 °C (no activity); Bos taurus [Hiraishi 1997]
- 70 °C (the purified enzyme is less thermostable than the membrane-bound enzyme in situ. The remaining activity after incubation at 70°C, pH 7, for 15 min, is about 70 and 100% for the purified enzyme and the membrane enzyme, respectively); Sulfolobus acidocaldarius [Amano 1993]
- 70-95 °C (recombinant PhPPase, robust catalytic activity); Pyrococcus horikoshii [Park 2010]
- 74.3 °C (T1/2 of the wild-type enzyme in absence of Mg2+); Helicobacter pylori [Lee 2007]
- 75 °C (more than 24 h); Sulfolobus acidocaldarius [Schaefer 1996]
- 77.6 °C (T1/2 of the wild-type enzyme in presence of Mg2+); Helicobacter pylori [Lee 2007]
- 80 °C (10 min); Acidithiobacillus thiooxidans [Tominaga 1977]
- 80 °C (half-time of inactivation is 10 h); Sulfolobus acidocaldarius [Schaefer 1996]
- 80 °C (the enzyme activity is remarkably heat-stable (up to 80°C)); Escherichia coli [Kohn 2012]
- 85 °C (24 h, 19% loss of activity); Sulfolobus acidocaldarius [Schaefer 1996]
- 85 °C (stable at); Thermotoga maritima [Zhang 2003]
- 85-100 °C (the enzyme shows half-lives of about 6850, 2760 and 850 min at 85, 95 and 100°C in the presence of Mg2+, respectively, as well as 3940, 1900, and 490 min at 85, 95 and 100°C in the absence of Mg2+, respectively); Pyrococcus furiosus [Yan 2013]
- 87 °C (Tm-value); Sulfolobus acidocaldarius [Schaefer 1996]
- 89 °C (melting temperature, presence of EDTA); Sulfolobus acidocaldarius [Hansen 1999]
- 90 °C (4 h, 60% loss of activity); Sulfolobus acidocaldarius [Schaefer 1996]
- 95 °C (4 h, 85% loss of activity); Sulfolobus acidocaldarius [Schaefer 1996]
- 95 °C (50% of activity lost within 90 min); Aquifex aeolicus [Hoe 2001]
- 95 °C (half-life of catalytic activity 2.5 h); Sulfolobus acidocaldarius [Hansen 1999]
- 95 °C (half-life: 5 h); Pyrococcus horikoshii [Lu 2014]
- 98 °C (in the presence of 5 mM Mg2+ the midpoint of thermal denaturation is increased to 98°C); Sulfolobus acidocaldarius [Schaefer 1996]
- 99 °C (melting temperature, presence of Mg2+); Sulfolobus acidocaldarius [Hansen 1999]

Stability:
- 5 mM Mg2+ stabilizes, the midpoint of thermal denaturation is increased to 98°C; Sulfolobus acidocaldarius [Schaefer 1996]
- decreasing activity at 4°C in reaction mixture lacking diphosphate , KCl prevents from inactivation, Mg-diphosphate, does not protect from inactivation; Methanothermobacter thermautotrophicus [van Alebeek 1994]
- extremely stable. No dissociation into subunit or unfolding of polypeptide chain occurrs in the presence of 8 M; Sulfolobus acidocaldarius [Wakagi 1992]
- stability enhanced by bovine serum albumin or calmodulin; Sus scrofa [Hachimori 1983]
- unstable, but protected by cysteine, dithiothreitol, glutathione at pH 7.4; Rattus norvegicus [Yoshida 1982]
- urea. Unfolding using guanidine-HC1 suggests that the transition between a native tetrameric state and an unfolded state is completely reversible, and essentially independent of any additional factors such as divalent metal cation or dithiothreitol; Sulfolobus acidocaldarius [Wakagi 1992]

Storage:
- -20°C, (NH4)2SO4; Schizophyllum commune [Lathi 1983]
- -20°C, as ammonium sulfate precipitated pads, for years; Saccharomyces cerevisiae [Bunick 1974]
- -20°C, for several months; Rhodopseudomonas palustris, Rhodospirillum rubrum [Schwarm 1986, Klemme 1971]
- -20°C, Tris-HCl, one year, negligible loss of activity; Methanothermobacter thermautotrophicus [van Alebeek 1994]
- -70°C, 0.05 mM Tris-HCl buffer, pH 8; Enterococcus faecalis [Lahti 1981]
- 0-4°C, (NH4)2SO4, 65% saturated, a few months, activity retained; Sorghum bicolor [Krishnan 1988]
- 0°C, 20 mM HCl-buffer, pH 8, for at least 2 months; Geobacillus stearothermophilus [Hachimori 1975]
- 0°C, purified enzyme, more than 9 months; Acidithiobacillus thiooxidans [Tominaga 1977]
- 4°C, Tris-HCl, pH 5.8-7.5, 72h, 1% loss of activity; Oryctolagus cuniculus [Morita 1978]
- frozen, unstable; Aranda Christine [Ho 1985]

Organic solvents:
- HvPPA is highly negative in surface charge and shows extreme resistance to organic solvents; Haloferax volcanii [McMillan 2016]
- Ethanol (20% v/v, 82% residual activity); Sulfolobus acidocaldarius [Wakagi 1992]
- isopropanol (20% v/v, 82% residual activity); Sulfolobus acidocaldarius [Wakagi 1992]
- Methanol (20% v/v, 82% residual activity); Sulfolobus acidocaldarius [Wakagi 1992]
- urea (the enzyme retains 40.66% of the original activity in the presence of 8 M urea after incubation for 24 h at 50°C and 39.3% of the original activity in the presence of 6 M urea at 50°C after incubation for 24 h. It retains 25.96% of the original activity in the presence of 8 M urea after incubation at 50°C for 120 h); Pyrococcus horikoshii [Lu 2014]

Crystal structure:
- at 2.7 A resolution. Comparison with Thermus thermophilus and Escherichia coli enzymes; Sulfolobus acidocaldarius [Leppänen 1999]
- CD and FTIR spectra demonstrate a similar overall fold for enzyme and PPases from Escherichia coli and Thermus thermophilus; Sulfolobus acidocaldarius [Hansen 1999]
- complexed enzyme with each enzyme monomer containing the diphosphate analogue imidodiphosphate and three metal ions per active site: two Mn2+ ions in sites M1 and M2 and an Mg2+ ion in site M3, X-ray diffraction structure determination and analysis at 2.8 A resolution, molecular replacement; Streptococcus agalactiae [Rantanen 2007]
- different forms depending on the presence of NH4Cl or (NH4)2SO4 (alpha3'alpha3''); Escherichia coli [Avaeva 1997]
- isoform PpaC in complex with Mn2+, hanging drop vapor diffusion method, using 1.32 M ammonium citrate tribasic; Staphylococcus aureus [Gajadeera 2015]
- purified enzyme bound to catalytic metals, to substrate diphosphate, and to one or two inorganic phosphate ions, hanging drop vapour diffusion method, mixing of 0.001 ml of 14 mg/ml protein in 40 mM Tris-HCl, pH 8.0, and 100 mM NaCl, with 0.001 ml of reservoir solution containing 1.65 M NaKHPO4, 100 mM HEPES, pH 7.75, and 2 mM CaCl2, xthe crystals of Mtb PPiase in complex with two phosphate ions are obtained with the reservoir solution composed of 1.6 M KH2PO4, 100 mM HEPES, pH 7.75, and 2 mM CaCl2, and the crystals of Mtb PPiase in complex with one phosphate are obtained with the reservoir solution containing 1.57 M NaKHPO4, 100 mM HEPES pH 7.75 and 2 mM MnCl2, 22°C, X-ray diffraction structure determination and analysis at 1.85-3.30 A resolution, molecular replacement with the structure of the Mtb PPiase-Mg2+ complex as a search model; Mycobacterium tuberculosis [Pratt 2015]
- purified enzyme, vapour diffusion method, mixing of 10 mg/ml protein solution with 10% PEG 4000, 20% glycerol, 0.03 M glycols, and 0.1 M HEPES/MOPS, pH 7.5, 20°C, 6-8 days, X-ray diffraction structure determination and analysis at 2.35 A resolution, molecular replacement method using ScPPase (PDB ID 1WGJ) as a template; Toxoplasma gondii [Jamwal 2017]
- purified enzyme, X-ray diffraction structure determination and analysis; Escherichia coli [Pratt 2015]
- purified recombinant detagged enzyme in complex with inhibitor 2,4-bis(aziridin-1-yl)-6-(1-phenylpyrrol-2-yl)-S-triazine or N2,N4-dimethyl-6-(1-phenyl-1H-pyrrol-2-yl)-1,3,5-triazine-2,4-diamine, hanging drop vapour diffusion method, mixing of 7 mg/ml protein in 40 mM Tris-HCl pH 8.0, 100 mM NaCl, and 2 mM 2-mercaptoethanol, with reservoir solution containing 0.1 M HEPES pH 7.5, 1.6 M NaH2PO4, and 0.2 M KH2PO4, or 0.1 M HEPES pH 7.75, 1.4 M KH2PO4, and 2 mM CaCl2, respectively, 22°C, overnight, X-ray diffraction structure determination and analysis at 2.65 A and 2.45 A resolution, respectively. 2,4-Bis(aziridin-1-yl)-6-(1-phenylpyrrol-2-yl)-S-triazine is co-crystallized, while N2,N4-dimethyl-6-(1-phenyl-1H-pyrrol-2-yl)-1,3,5-triazine-2,4-diamine is bound by soaking; Mycobacterium tuberculosis [Pang 2016]
- purified recombinant detagged wild-type enzyme complexed with Mg2+, vapor diffusion method, 10 mg/ml seleno-methionine substituted PfPPase in buffer are mixed with condition 8% Tacsimate, pH 8.0, and 20% PEG 3350, 20°C, 4 days, X-ray diffraction structure determination and analysis at 2.35 A resolution; Plasmodium falciparum [Jamwal 2017]
- purified recombinant enzyme, 20 mg/ml protien hanging drop vapour diffusion method, 3,8% PEG 4000, 0.1 M Na-acetate, pH 5.0-5.2, and 0.02 M MgCl2, asymmetric trimeric crystals, dimerization to hexamers, X-ray diffraction structure determination and analysis at 2.66 A resolution; Pyrococcus horikoshii [Liu 2004b]
- purified recombinant enzyme, 5-20 mg/ml protein in 20 mM Tris-HCl, pH 7.0, hanging drop vapour diffusion method, 0.001 ml of protein and well solution are mixed, 2 weeks at room temperature, X-ray diffraction structure determination and analysis at 2.8 A resolution; Streptococcus agalactiae [Rantanen 2006]
- purified recombinant enzyme, free and in complex with diphosphate, hanging drop vapor diffusion method, for the free enzyme: 20 mg/ml protein in 20 mM Tris-HCl, pH 7.5, and 200 mM NaCl, precipitation with 1.44 M sodium citrate, and 100 mM Na HEPES, pH 7.4, 6 days at 25°C, for the diphosphate-bound enzyme: the diphosphate-PPase complex from the same buffer condition as the free enzyme with a 1:7.5 molar excess of K4diphosphate in the absence of divalent metal ion, the complex crystals are grown in the same buffer as free PPase using 3.6 M sodium formate as a precipitant, 3 days at 25°C, X-ray diffraction structure determination and analysis at 1.9 A and 2.3 A resolution, respectively, molecular replacement; Helicobacter pylori [Chao 2006]
- purified recombinant enzyme, hanging drop vapor diffusion method, mixing of 7.5-10 mg/ml protein with precipitant solution containing 100 mM succinic acid, pH 7.0, and 15% PEG3350, or 100 mM bicine, pH 9.0, 7% PEG 6000, and 3 mM MgCl2 for the Mg2+-bound enzyme, 2 weeks, 19°C, 20% glycerol or PEG400 as cryoprotectants, X-ray diffraction structure determination and analysis at 1.93 A and 1.83 A resolution, respectively, structure modelling. Growth of AtPPA1 crystal is strongly correlated with the progression of proteolysis; Arabidopsis thaliana [Grzechowiak 2019]
- purified recombinant enzyme, hanging drop vapor diffusion method, mixing of 7.7 mg/ml bromelain-treated protein with precipitant solution containing 1.6% Tacsimate, pH 5.0, 80 mM tribasic sodium citrate, pH 5.6, 12.8% PEG 3350, and 20% glycerol, 2 days, 19°C, X-ray diffraction structure determination and analysis at 1.84-2.89A resolution, structure modelling; Medicago truncatula [Grzechowiak 2019]
- purified recombinant enzyme, hanging drop vapour diffusion method, 20 mg/ml protein in 5 mM Tris-HCl, pH 8.0, and 50 mM NaCl, 18°C, 0.001 ml versus 0.001 ml reservoir solution containing 8% PEG 4000, 0.1 M sodium acetate, pH 4.5, for needle-shaped crystals, and 3.8% PEG 4000, 0.1 M sodium acetate, pH 5.0-5.2, for large crystals, X-ray diffraction structure determination and analysis at 2.7 A resolution; Pyrococcus horikoshii [Liu 2004a]
- purified recombinant His-tagged selenomethionine-enzyme, hanging drop vapour diffusion method, 14 mg/ml protein in 50 mM Tris-HCl, pH 7.0, 0.1 M NaCl, 1 mM 2-mercaptoethanol, and 10 mM MgCl2, against a reservoir solution containing 36% v/v methylpentanediol, 0.2 M MgCl2, and 0.1 M imidazole, pH 8.0, X-ray diffraction structure determination and analysis at 2.6 A resolution; Helicobacter pylori [Wu 2005]
- purified recombinant His-tagged wild-type and mutant BT2127 variants, sitting-drop vapor diffusion method, X-ray diffraction structure determination and analysis at; Bacteroides thetaiotaomicron [Huang 2011]
- purified recombinant Rv3628, hanging drop vapour diffusion method, mixing of 0.001 ml protein in150 mM Na HEPES, pH 7.0, and 0.001 ml reservoir solution, containing 1.6 M NaKHPO4, pH 7.0, and equilibration against 1 ml reservoir solution, X-ray diffraction structure determination and analysis at 1.5 A resolution, modeling; Mycobacterium tuberculosis [Benini 2011]
- purified recombinant wild-type and mutant enzymes in complex with substrate analogue imidodiphosphate, PNP, and/or inhibitor fluoride, 35-40 mg/ml protein in 83mM TES/K+, pH 7.2, 17 mM KCl and 0.05 mM EGTA is mixed with 5 mM MgCl2 and 10 mM NaF, 1 mM PNP, sitting drop vapour diffusion method, 4°C, 3:2 ratio of protein to well solution, the latter containing 100 mM HEPES/K+, pH 7.5, 2.3-2.5 M ammonium sulfate, 3-4% PEG 400, 2-3 days, X-ray diffraction structure determination and anaylsis at 1.75-2.15 A resolution, the mutant H98Q crystals do not contain fluoride ions; Bacillus subtilis [Fabrichniy 2007]
- purified recombinant wild-type enzyme or mutants E48D, Y93F, D115E, D117E, D120E, D120N, and D152E in 60 mM MES, pH 6.0, and 10 mM Mg2+, 4°C, 0.008 ml sitting drops in the presence of 5 mM Mg2+, 1 mM PO43-, and a MPD concentration gradient from 16 to 19%, 2-4 weeks, cryoprotection by soaking of crystals at 4°C in 32% MPD, 30 mM MES, 10 mM Mg2+, and 1 mM PO43- for a few min, X-ray diffraction structure determination and analysis at 1.5-1.9 A resolution; Saccharomyces cerevisiae [Oksanen 2007]
- regulatory part of Clostridium perfringens CBS-PPase complexed with AMP, PDB ID 3L31; Clostridium perfringens [Baykov 2017]
- sitting drop vapor diffusion method, using 25% (w/v) 2-methyl-2,4-pentanediol, 100 mM sodium acetate pH 4.6, 10 mM calcium chloride, 2 mM ammonium sulfate; Thermococcus thioreducens [Hughes 2012]
- strucutural model based on structure of Thermus thermophilus enzyme; Sulfolobus acidocaldarius [Meyer 1995]
- vapor diffusion method, using 15-20% (w7v) 2,4-methylpentanediol, and 3% (w/v) PEG4000; Vibrio cholerae serotype O1 [Rodina 2009]
- wild-type enzyme with bound fluoride trapped in an intermediate conformation, and mutant R43Q with one phosphate and four Mn2+ bound, 7-8 mg/ml protein, with 0.2 M sodium acetate, pH 5.5, using 1.5 M-1.7 M NaCl as precipitant, X-ray diffraction structure determination and analysis at 1.05-1.68 A resolution; Escherichia coli [Samygina 2007]

Cloning:
- At1g73010, DNA and amino acid sequence determination and analysis, expression of His6-tagged enzyme in Escherichia coli strain Bl21 (DE3); Arabidopsis thaliana [May 2011]
- DNA and amino acid sequence determination and analysis, expression in Escherichia coli; Pyrococcus horikoshii [Jeon 2005]
- DNA and amino acid sequence determination and analysis, expression in Escherichia coli strain BL21 pLysS(DE3); Pyrococcus horikoshii [Park 2010]
- DNA and amino acid sequence determination and analysis, genetic structure, functional expression of the His-tagged liver enzyme in Escherichia coli, transcription start site determination by primer extension analysis, protein-DNA interaction analysis of putative transcription factors and binding sites, overview; Rattus norvegicus [Panda 2007b]
- expressed as a chimaeric protein (fused with secreted invertase precursor SUC2) in Saccharomyces cerevisiae mutant strain YPC3; Trypanosoma cruzi [Drake 2010]
- expressed in Escherichia coli; Methanocaldococcus jannaschii, Hordeum vulgare subsp. vulgare [Kuhn 2000, Visser 1998]
- expressed in Escherichia coli BL21(DE3); Leishmania major [Gomez-Garcia 2004]
- expressed in Escherichia coli BL21(DE3) cells; Thermus thermophilus, Pyrococcus furiosus, Staphylococcus aureus, Shewanella sp. [Mu 2009, Yan 2013, Gajadeera 2015, Ginting 2014a, Ginting 2014b]
- expressed in Escherichia coli BL21(DE3) cells as a fusion protein with a C-terminal polyhistidine tag; Trypanosoma cruzi [Galizzi 2013]
- expressed in Escherichia coli BL21(DE3) cells as a His-tagged protein; Arabidopsis thaliana [Grzechowiak 2013]
- expressed in Escherichia coli MV1184; Aquifex aeolicus [Hoe 2001]
- expressed in Escherichia coli Rosetta 2 cells; Thermococcus thioreducens [Hughes 2012]
- expressed in Escherichia coli Rosetta(DE3)pLysS cells; Thermococcus onnurineus [Lee 2009b]
- expressed in Escherichia coli XL2; Saccharomyces cerevisiae [Halonen 2002]
- expressed in Escherichia LMG194 cells; Mycoplasma suis [Hoelzle 2010]
- expressed in Escherichia Rosetta(DE3)pLysS cells; Thermococcus onnurineus [Lee 2009a]
- expresses in Escherichia coli; Solanum tuberosum [Du Jardin 1995]
- expression in Escherichia coli; Pyrococcus horikoshii, Sulfolobus acidocaldarius, Methanothrix thermoacetophila, Thermotoga maritima [Liu 2004a, Hansen 1999, Schaefer 1996, Berger 2012, Lu 2014, Belogurov 2005, Zhang 2003]
- expression in Escherichia coli strain BL21; Pyrococcus horikoshii [Liu 2004b]
- expression in Escherichia coli. Co-expression of tRNA-ARG, cognate for the rare codon AGA in Escherichia coli, improves yield; Sulfolobus sp. [Wakagi 1998]
- expression of GST-tagged enzyme in Escherichia coli strain BL21 (DE3); Streptococcus agalactiae [Rantanen 2006]
- expression of GST-tagged isozymes in Escherichia coli; Arabidopsis thaliana [Navarro-De la Sancha 2007]
- expression of His-tagged enzyme; Papaver rhoeas [de Graaf 2006]
- expression of His-tagged enzyme in Escherichia coli; Ascaris suum, Helicobacter pylori [Islam 2005, Chao 2006]
- expression of His-tagged enzyme in Escherichia coli strain BL21(DE3); Homo sapiens [Koike 2006]
- expression of mutant enzymes: P103A, P122A, S123A, H125A, S158A, R159A, G163A, H165A, P167A, and D169A in Escherichia coli. The expression level varies from 49 to 165% of that of the wild type enzyme; Sulfurisphaera tokodaii [Manabe 2011]
- expression of the enzyme in Escherichia coli BL21(DE3); Moorella thermoacetica [Jaemsen 2007]

References:
[Gold 1973] Gold, E.W.; Veitch, F.P. Studies on a pyrophosphatase and glucose-6-phosphatase from Aspergillus oryzae (1973), Biochim. Biophys. Acta, 327, 166-175.
[Krishnan 1988] Krishnan, V.A.; Gnanam, A. Properties and regulation of Mg2+-dependent chloroplast inorganic pyrophosphatase from Sorghum vulgare leaves (1988), Arch. Biochem. Biophys., 260, 277-284.
[Schwarm 1986] Schwarm, H.M.; Vigenschow, H.; Knobloch, K. Purification and properties of a soluble inorganic pyrophosphatase from Rhodopseudomonas palustris (1986), Biol. Chem. Hoppe-Seyler, 367, 119-126.
[Ho 1985] Ho, K.K.; Khos, K.L. Alkaline inorganic pyrophosphatase from orchid leaves (1985), Phytochemistry, 24, 2529-2532.
[Lathi 1983] Lathi, R.; Raudaskoski, M. Soluble inorganic pyrophosphatase from Schizophyllum commune (1983), Folia Microbiol. (Praha), 28, 371-378.
[Hachimori 1983] Hachimori, A.; Fujii, T.; Ohki, K.; IIisuka, E. Purification and properties of inorganic pyrophosphatase from porcine brain (1983), J. Biochem., 93, 257-264.
[Mukherjee 1982] Mukherjee, J.J.; Pal, P.R. Distribution of alkaline inorganic pyrophosphatase in leaves of different families of plants and partial characterization of the enzyme from Amaranthus blitum L. (1982), Agric. Biol. Chem., 46, 2735-2740.
[Yoshida 1982] Yoshida, C.; Shah, H.; Weinhouse, S. Purification and properties of inorganic pyrophosphatase of rat liver and hepatoma 3924A (1982), Cancer Res., 42, 3526-3531.
[Lahti 1981] Lahti, R.; Niemi, T. Purification and some properties of inorganic pyrophosphatase from Streptococcus faecalis (1981), J. Biochem., 90, 79-85.
[Morita 1978] Morita, J.; Yasui, T. Purification and some properties of a neutral muscle pyrophosphatase (1978), J. Biochem., 83, 719-726.
[Tominaga 1977] Tominaga, N.; Mori, T. Purification and characterization of inorganic pyrophosphatase from Thiobacillus thiooxidans (1977), J. Biochem., 81, 477-483.
[Hachimori 1975] Hachimori, A.; Takeda, A.; Kaibuchi, M.; Ohkawara, N.; Samejima, T. Purification and characterization of inorganic pyrophosphatase from Bacillus stearothermophilus (1975), J. Biochem., 77, 1177-1183.
[Klemme 1971] Klemme, J.H.; Klemme, B.; Gest, H. Catalytic properties and regulatory diversity of inorganic pyrophosphatases from photosynthetic bacteria (1971), J. Bacteriol., 108, 1122-1128.
[Bunick 1974] Bunick, G.; McKenna, G.P.; Colton, R.; Voet, D. The x-ray structure of yeast inorganic pyrophosphatase. Crystal properties (1974), J. Biol. Chem., 249, 4647-4649.
[Starr 1972] Starr, P.R.; Oginski, E.L. Inorganic pyrophosphatase of Streptococcus faecium F24 (1972), Can. J. Microbiol., 18, 183-192.
[Kuhn 2000] Kuhn, N.J.; Wadeson, A.; Ward, S.; Young, T.W. Methanococcus jannaschii ORF mj0608 codes for a class C inorganic pyrophosphatase protected by Co2+ or Mn2+ ions against fluoride inhibition (2000), Arch. Biochem. Biophys., 379, 292-298.
[Visser 1998] Visser, K.; Heimovaara-Dijkstra, S.; Kijne, J.W.; Wang, M. Molecular cloning and characterization of an inorganic pyrophosphatase from barley (1998), Plant Mol. Biol., 37, 131-140.
[Avaeva 1997] Avaeva, S.; Kurilova, S.; Nazarova, T.; Rodina, E.; Vorobyeva, N.; Sklyankina, V.; Grigorjeva, O.; Harutyunyan, E.; Oganessyan, V.; Wilson, K.; Dauter, Z.; Huber, R.; Mather, T. Crystal structure of Escherichia coli inorganic pyrophosphatase complexed with SO42- (1997), FEBS Lett., 410, 502-508.
[Hiraishi 1997] Hiraishi, H.; Ohmagari, T.; Otsuka, Y.; Yokoi, F.; Kumon, A. Purification and characterization of hepatic inorganic pyrophosphatase hydrolysing imidodiphosphate (1997), Arch. Biochem. Biophys., 341, 153-159.
[Du Jardin 1995] Du Jardin, P.; Rojas-Beltran, J.; Gebhardt, C.; Brasseur, R. Molecular cloning and characterization of a soluble inorganic pyrophosphatase in potato (1995), Plant Physiol., 109, 853-860.
[van Alebeek 1994] van Alebeek, G.J.W.; Keltjens, J.T.; van der Drift, C. Purification and characterization of inorganic pyrophosphatase from Methanobacterium thermoautotrophicum (strain H) (1994), Biochim. Biophys. Acta, 1206, 231-239.
[Wakagi 1992] Wakagi, T.; Lee, C.H.; Oshima, T. An extemely stable inorganic pyrophosphatase purified from the cytosol of a thermoacidophilic archaebacterium, Sulfolobus acidcaldarius strain 7 (1992), Biochim. Biophys. Acta, 1120, 289-296.
[Halonen 2002] Halonen, P.; Baykov, A.A.; Goldman, A.; Lahti, R.; Cooperman, B.S. Single-turnover kinetics of Saccharomyces cerevisiae inorganic pyrophosphatase (2002), Biochemistry, 41, 12025-12031.
[Gomez-Garcia 2004] Gomez-Garcia, M.R.; Ruiz-Perez, L.M.; Gonzalez-Pacanowska, D.; Serrano, A. A novel calcium-dependent soluble inorganic pyrophosphatase from the trypanosomatid Leishmania major (2004), FEBS Lett., 560, 158-166.
[Hoe 2001] Hoe, H.S.; Kim, H.K.; Kwon, S.T. Expression in Escherichia coli of the thermostable inorganic pyrophosphatase from the Aquifex aeolicus and purification and characterization of the recombinant enzyme (2001), Protein Expr. Purif., 23, 242-248.
[Liu 2004a] Liu, B.; Li, X.; Gao, R.; Zhou, W.; Xie, G.; Bartlam, M.; Pang, H.; Feng, Y.; Rao, Z. Crystallization and preliminary X-ray analysis of inorganic pyrophosphatase from the hyperthermophilic archaeon Pyrococcus horikoshii OT3 (2004), Acta Crystallogr. Sect. D, 60, 577-579.
[Wu 2005] Wu, C.A.; Lokanath, N.K.; Kim, D.Y.; Park, H.J.; Hwang, H.Y.; Kim, S.T.; Suh, S.W.; Kim, K.K. Structure of inorganic pyrophosphatase from Helicobacter pylori (2005), Acta Crystallogr. Sect. D, D61, 1459-1464.
[Rantanen 2006] Rantanen, M.K.; Lehtioe, L.; Rajagopal, L.; Rubens, C.E.; Goldman, A. Crystallization and preliminary crystallographic analysis of two Streptococcus agalactiae proteins: the family II inorganic pyrophosphatase and the serine/threonine phosphatase (2006), Acta Crystallogr. Sect. F, 62, 891-894.
[Jeon 2005] Jeon, S.J.; Ishikawa, K. Characterization of the family I inorganic pyrophosphatase from Pyrococcus horikoshii OT3 (2005), Archaea, 1, 385-389.
[Liu 2004b] Liu, B.; Bartlam, M.; Gao, R.; Zhou, W.; Pang, H.; Liu, Y.; Feng, Y.; Rao, Z. Crystal structure of the hyperthermophilic inorganic pyrophosphatase from the archaeon Pyrococcus horikoshii (2004), Biophys. J., 86, 420-427.
[Islam 2005] Islam, M.K.; Miyoshi, T.; Yamada, M.; Tsuji, N. Pyrophosphatase of the roundworm Ascaris suum plays an essential role in the worms molting and development (2005), Infect. Immun., 73, 1995-2004.
[Meyer 1995] Meyer, W.; Moll, R.; Kath, T.; Schäfer, G. Purification, cloning, and sequencing of archaebacterial pyrophosphatase from the extreme thermoacidophile Sulfolobus acidocaldarius (1995), Arch. Biochem. Biophys., 319, 149-156.
[Hansen 1999] Hansen, T.; Urbanke, C.; Leppänen, V.M.; Goldman, A.; Brandenburg, K.; Schäfer, G. The extreme thermostable pyrophosphatase from Sulfolobus acidocaldarius: enzymatic and comparative biophysical characterization (1999), Arch. Biochem. Biophys., 363, 135-147.
[Schaefer 1996] Schaefer, T.; Boenisch, H.; Kardinahl, S.; Schmidt, C.; Schaefer, G. Three extremely thermostable proteins from Sulfolobuc and a reappraisal of the 'traffic rules' (1996), Biol. Chem., 377, 505-512.
[Wakagi 1998] Wakagi, T.; Oshima, T.; Imamura, H.; Matsuzawa, H. Cloning of the gene for inorganic pyrophosphatase from a thermoacidophilic archaeon, Sulfolobus sp. strain 7, and overproduction of the enzyme by coexpression of tRNA for arginine rare codon. (1998), Biosci. Biotechnol. Biochem., 62, 2408-2414.
[Leppänen 1999] Leppänen, V.M.; Nummelin, H.; Hansen, T.; Lahti, R.; Schäfer, G.; Goldman, A. Sulfolobus acidocaldarius inorganic pyrophosphatase: structure, thermostability, and effect of metal ion in an archael pyrophosphatase (1999), Protein Sci., 8, 1218-1231.
[Rantanen 2007] Rantanen, M.K.; Lehtioe, L.; Rajagopal, L.; Rubens, C.E.; Goldman, A. Structure of the Streptococcus agalactiae family II inorganic pyrophosphatase at 2.80 A resolution (2007), Acta Crystallogr. Sect. D, 63, 738-743.
[Beknazarov 2007] Beknazarov, B.O.; Valikhanov, M.N. Properties of cotton inorganic pyrophosphatase (2007), Appl. Biochem. Microbiol., 43, 153-158.
[Lee 2007] Lee, M.J.; Huang, H.; Lin, W.; Yang, R.R.; Liu, C.L.; Huang, C.Y. Activation of Helicobacter pylori inorganic pyrophosphatase and the importance of Cys16 in thermostability, enzyme activation and quaternary structure (2007), Arch. Microbiol., 188, 473-482.
[Koike 2006] Koike, E.; Toda, S.; Yokoi, F.; Izuhara, K.; Koike, N.; Itoh, K.; Miyazaki, K.; Sugihara, H. Expression of new human inorganic pyrophosphatase in thyroid diseases: its intimate association with hyperthyroidism (2006), Biochem. Biophys. Res. Commun., 341, 691-696.
[Jaemsen 2007] Jaemsen, J.; Tuominen, H.; Salminen, A.; Belogurov, G.A.; Magretova, N.N.; Baykov, A.A.; Lahti, R. A CBS domain-containing pyrophosphatase of Moorella thermoacetica is regulated by adenine nucleotides (2007), Biochem. J., 408, 327-333.
[Oksanen 2007] Oksanen, E.; Ahonen, A.K.; Tuominen, H.; Tuominen, V.; Lahti, R.; Goldman, A.; Heikinheimo, P. A complete structural description of the catalytic cycle of yeast pyrophosphatase (2007), Biochemistry, 46, 1228-1239.
[Panda 2007b] Panda, H.; Pandey, R.S.; Debata, P.R.; Supakar, P.C. Cloning, expression, and functional analysis of rat liver cytosolic inorganic pyrophosphatase gene and characterization of its functional promoter (2007), Gene Expr., 14, 13-22.
[Fabrichniy 2007] Fabrichniy, I.P.; Lehtioe, L.; Tammenkoski, M.; Zyryanov, A.B.; Oksanen, E.; Baykov, A.A.; Lahti, R.; Goldman, A. A trimetal site and substrate distortion in a family II inorganic pyrophosphatase (2007), J. Biol. Chem., 282, 1422-1431.
[Samygina 2007] Samygina, V.R.; Moiseev, V.M.; Rodina, E.V.; Vorobyeva, N.N.; Popov, A.N.; Kurilova, S.A.; Nazarova, T.I.; Avaeva, S.M.; Bartunik, H.D. Reversible inhibition of Escherichia coli inorganic pyrophosphatase by fluoride: trapped catalytic intermediates in cryo-crystallographic studies (2007), J. Mol. Biol., 366, 1305-1317.
[Gao 2008] Gao, R.; Xue, C.; Yuan, L.; Zhang, J.; Li, Z.; Xue, Y.; Feng, H. Purification and characterization of pyrophosphatase from bighead carp (Aristichthys nobilis) (2008), Lebensm. Wiss. Technol., 41, 254-261.
[de Graaf 2006] de Graaf, B.H.; Rudd, J.J.; Wheeler, M.J.; Perry, R.M.; Bell, E.M.; Osman, K.; Franklin, F.C.; Franklin-Tong, V.E. Self-incompatibility in Papaver targets soluble inorganic pyrophosphatases in pollen (2006), Nature, 444, 490-493.
[Navarro-De la Sancha 2007] Navarro-De la Sancha, E.; Coello-Coutino, M.P.; Valencia-Turcotte, L.G.; Hernandez-Dominguez, E.E.; Trejo-Yepes, G.; Rodriguez-Sotres, R. Characterization of two soluble inorganic pyrophosphatases from Arabidopsis thaliana (2007), Plant Sci., 172, 796-807.
[Chao 2006] Chao, T.; Huang, H.; Tsai, J.; Huang, C.; Sun, Y. Kinetic and structural properties of inorganic pyrophosphatase from the pathogenic bacterium Helicobacter pylori (2006), Proteins, 65, 670-680.
[Drake 2010] Drake, R.; Serrano, A.; Perez-Castineira, J.R. N-Terminal chimaeras with signal sequences enhance the functional expression and alter the subcellular localization of heterologous membrane-bound inorganic pyrophosphatases in yeast (2010), Biochem. J., 426, 147-157.
[Rodina 2009] Rodina, E.V.; Samygina, V.R.; Vorobyeva, N.N.; Sitnik, T.S.; Kurilova, S.A.; Nazarova, T.I. Structural and kinetic features of family I inorganic pyrophosphatase from Vibrio cholerae (2009), Biochemistry (Moscow), 74, 734-742.
[Hoelzle 2010] Hoelzle, K.; Peter, S.; Sidler, M.; Kramer, M.M.; Wittenbrink, M.M.; Felder, K.M.; Hoelzle, L.E. Inorganic pyrophosphatase in uncultivable hemotrophic mycoplasmas: identification and properties of the enzyme from Mycoplasma suis (2010), BMC Microbiol., 10, 194.
[Lee 2009a] Lee, H.S.; Cho, Y.; Kim, Y.J.; Lho, T.O.; Cha, S.S.; Lee, J.H.; Kang, S.G. A novel inorganic pyrophosphatase in Thermococcus onnurineus NA1 (2009), FEMS Microbiol. Lett., 300, 68-74.
[Mu 2009] Mu, H.; Zhou, S.M.; Xia, Y.; Zou, H.; Meng, F.; Yan, Y.B. Inactivation and unfolding of the hyperthermophilic inorganic pyrophosphatase from Thermus thermophilus by sodium dodecyl sulfate (2009), Int. J. Mol. Sci., 10, 2849-2859.
[Lee 2009b] Lee, H.S.; Kim, Y.J.; Lee, J.H.; Kang, S.G. Identification and characterization of inorganic pyrophosphatase and PAP phosphatase from Thermococcus onnurineus NA1 (2009), J. Bacteriol., 191, 3415-3419.
[Benini 2011] Benini, S.; Wilson, K. Structure of the Mycobacterium tuberculosis soluble inorganic pyrophosphatase Rv3628 at pH 7.0 (2011), Acta Crystallogr. Sect. F, 67, 866-870.
[Park 2010] Park, S.; Lee, B.; Park, K.; Chong, Y.; Yoon, M.; Jeon, S.; Kim, D. Facilitation of polymerase chain reaction with thermostable inorganic pyrophosphatase from hyperthermophilic archaeon Pyrococcus horikoshii (2010), Appl. Microbiol. Biotechnol., 85, 807-812.
[Huang 2011] Huang, H.; Patskovsky, Y.; Toro, R.; Farelli, J.D.; Pandya, C.; Almo, S.C.; Allen, K.N.; Dunaway-Mariano, D. Divergence of structure and function in the haloacid dehalogenase enzyme superfamily: Bacteroides thetaiotaomicron BT2127 is an inorganic pyrophosphatase (2011), Biochemistry, 50, 8937-8949.
[May 2011] May, A.; Berger, S.; Hertel, T.; Koeck, M. The Arabidopsis thaliana phosphate starvation responsive gene AtPPsPase1 encodes a novel type of inorganic pyrophosphatase (2011), Biochim. Biophys. Acta, 1810, 178-185.
[Amano 1993] Amano, T.; Wakagi, T.; Oshima, T. An ecto-enzyme from Sulfolobus acidocaldarius strain 7 which catalyzes hydrolysis of inorganic pyrophosphate, ATP, and ADP: purification and characterization (1993), J. Biochem., 114, 329-333.
[Manabe 2011] Manabe, F.; Shoun, H.; Wakagi, T. Conserved residues in membrane-bound acid pyrophosphatase from Sulfolobus tokodaii, a thermoacidophilic archaeon (2011), Extremophiles, 15, 359-364.
[Berger 2012] Berger, S.; Welte, C.; Deppenmeier, U. Acetate activation in Methanosaeta thermophila: characterization of the key enzymes pyrophosphatase and acetyl-CoA synthetase (2012), Archaea, 2012, 315153.
[Lu 2014] Lu, D.; Xie, G.; Gao, R. Cloning, purification, and characterization of inorganic pyrophosphatase from the hyperthermophilic archaea Pyrococcus horikoshii (2014), Protein Expr. Purif., 99, 94-98.
[Hughes 2012] Hughes, R.C.; Coates, L.; Blakeley, M.P.; Tomanicek, S.J.; Langan, P.; Kovalevsky, A.Y.; Garcia-Ruiz, J.M.; Ng, J.D. Inorganic pyrophosphatase crystals from Thermococcus thioreducens for X-ray and neutron diffraction (2012), Acta Crystallogr. Sect. F, 68, 1482-1487.
[Grzechowiak 2013] Grzechowiak, M.; Sikorski, M.; Jaskolski, M. Inorganic pyrophosphatase (PPase) from a higher plant (2013), Biotechnologia, 94, 35-37.
[Yan 2013] Yan, X.; Dong, Q.; Zheng, M.; Yang, Z. Characterization of a family I-liked alkaline-resistant inorganic pyrophosphatase from the hyperthermophilic archaeon Pyrococcus furiosus for rapid determination of sugar nucleotidyltransferase at high temperature (2013), J. Mol. Catal. B, 98, 15-20.
[Gajadeera 2015] Gajadeera, C.S.; Zhang, X.; Wei, Y.; Tsodikov, O.V. Structure of inorganic pyrophosphatase from Staphylococcus aureus reveals conformational flexibility of the active site (2015), J. Struct. Biol., 189, 81-86.
[Galizzi 2013] Galizzi, M.; Bustamante, J.M.; Fang, J.; Miranda, K.; Soares Medeiros, L.C.; Tarleton, R.L.; Docampo, R. Evidence for the role of vacuolar soluble pyrophosphatase and inorganic polyphosphate in Trypanosoma cruzi persistence (2013), Mol. Microbiol., 90, 699-715.
[Kohn 2012] Kohn, G.; Delvaux, D.; Lakaye, B.; Servais, A.C.; Scholer, G.; Fillet, M.; Elias, B.; Derochette, J.M.; Crommen, J.; Wins, P.; Bettendorff, L. High inorganic triphosphatase activities in bacteria and mammalian cells: identification of the enzymes involved (2012), PLoS ONE, 7, e43879.
[Ginting 2014a] Ginting, E.L.; Iwasaki, S.; Maeganeku, C.; Motoshima, H.; Watanabe, K. Expression, purification, and characterization of cold-adapted inorganic pyrophosphatase from psychrophilic Shewanella sp. AS-11 (2014), Prep. Biochem. Biotechnol., 44, 480-492.
[Ginting 2014b] Ginting, E.L.; Maeganeku, C.; Motoshima, H.; Watanabe, K. Spectroscopic analyses of manganese ions effects on the conformational changes of inorganic pyrophosphatase from psychrophilic Shewanella sp. AS-11 (2014), Protein J., 33, 11-17.
[Belogurov 2005] Belogurov, G.; Malinen, A.; Turkina, M.; Jalonen, U.; Rytkönen, K.; Baykov, A.; Lahti, R. Membrane-bound pyrophosphatase of Thermotoga maritima requires sodium for activity (2005), Biochemistry, 44, 2088-2096 .
[Zhang 2003] Zhang, J.; Zhang, Y.; Inouye, M. Thermotoga maritima MazG protein has both nucleoside triphosphate pyrophosphohydrolase and pyrophosphatase activities (2003), J. Biol. Chem., 278, 21408-21414 .
[Pang 2016] Pang, A.H.; Garzan, A.; Larsen, M.J.; McQuade, T.J.; Garneau-Tsodikova, S.; Tsodikov, O.V. Discovery of allosteric and selective inhibitors of inorganic pyrophosphatase from Mycobacterium tuberculosis (2016), ACS Chem. Biol., 11, 3084-3092 .
[McMillan 2016] McMillan, L.J.; Hepowit, N.L.; Maupin-Furlow, J.A. Archaeal inorganic pyrophosphatase displays robust activity under high-salt conditions and in organic solvents (2016), Appl. Environ. Microbiol., 82, 538-548 .
[Grzechowiak 2019] Grzechowiak, M.; Ruszkowski, M.; Sliwiak, J.; Szpotkowski, K.; Sikorski, M.; Jaskolski, M. Crystal structures of plant inorganic pyrophosphatase, an enzyme with a moonlighting autoproteolytic activity (2019), Biochem. J., 476, 2297-2319 .
[Baykov 2017] Baykov, A.A.; Anashkin, V.A.; Salminen, A.; Lahti, R. Inorganic pyrophosphatases of family II - two decades after their discovery (2017), FEBS Lett., 591, 3225-3234 .
[Pratt 2015] Pratt, A.C.; Dewage, S.W.; Pang, A.H.; Biswas, T.; Barnard-Britson, S.; Cisneros, G.A.; Tsodikov, O.V. Structural and computational dissection of the catalytic mechanism of the inorganic pyrophosphatase from Mycobacterium tuberculosis (2015), J. Struct. Biol., 192, 76-87 .
[Jamwal 2017] Jamwal, A.; Yogavel, M.; Abdin, M.Z.; Jain, S.K.; Sharma, A. Structural and biochemical characterization of apicomplexan inorganic pyrophosphatases (2017), Sci. Rep., 7, 5255 .